Pitx2 (MGI:MGI:109340)
GO-CAM causal activity model. Organism: Mus musculus.

Annotated activities:
- Pitx2 has DNA binding; input Tagln [PMID 18458156]
- Pitx2 has DNA binding; input Acta2 [PMID 18458156]
- Pitx2 has DNA-binding transcription factor activity; input Plod2 [PMID 11157981]
- Pitx2 has DNA-binding transcription factor activity [GO_REF:0000008]
- Pitx2 has DNA-binding transcription factor activity, RNA polymerase II-specific [PMID 18458156, PMID 21035439]
- Pitx2 has chromatin DNA binding; input Myod1 [PMID 21035439]
- Pitx2 has chromatin DNA binding; input Myf5 [PMID 21035439]
- Pitx2 has chromatin binding; input Wnt11 [PMID 17767158]
- Pitx2 has chromatin binding; input Plod2 [PMID 11157981]
- Pitx2 acts causally upstream of or within atrial cardiac muscle tissue morphogenesis [PMID 11493526]
- Pitx2 acts causally upstream of or within vascular associated smooth muscle cell differentiation (occurs in embryo) [PMID 18458156]
- Pitx2 acts causally upstream of or within regulation of cell migration [PMID 12397115]
- Pitx2 acts causally upstream of or within animal organ morphogenesis [PMID 10572050]
- Pitx2 acts causally upstream of or within regulation of transcription by RNA polymerase II [PMID 20816801]
- Pitx2 acts causally upstream of or within heart development (results in development of endocardial cushion) [PMID 10572050]
- Pitx2 acts causally upstream of or within anatomical structure morphogenesis [PMID 10499585]
- Pitx2 acts causally upstream of or within positive regulation of myoblast proliferation [PMID 16958127]
- Pitx2 acts causally upstream of or within embryonic hindlimb morphogenesis [PMID 18231602]
- Pitx2 acts causally upstream of or within regulation of cell population proliferation [PMID 12464179]
- Pitx2 acts causally upstream of or within endodermal digestive tract morphogenesis [PMID 21550054]
- Pitx2 acts causally upstream of or within embryonic camera-type eye development (results in development of eye) [PMID 10498698]
- Pitx2 acts causally upstream of or within lung development [PMID 18231602]
- Pitx2 acts causally upstream of or within heart development (results in development of interatrial septum) [PMID 10498698]
- Pitx2 acts causally upstream of or within extraocular skeletal muscle development (results in development of extrinsic ocular muscle) [PMID 16638982]
- Pitx2 acts causally upstream of or within cardiac muscle tissue development (results in development of outflow tract) [PMID 16836994]
- Pitx2 acts causally upstream of or within left lung morphogenesis [PMID 11493526]
- Pitx2 acts causally upstream of or within pituitary gland development (results in development of future neurohypophysis) [PMID 10498698, PMID 10499586]
- Pitx2 acts causally upstream of or within determination of left/right symmetry [PMID 10498698]
- Pitx2 acts causally upstream of or within ventricular cardiac muscle cell development (occurs in embryo) [PMID 18292603]
- Pitx2 acts causally upstream of or within Wnt signaling pathway [PMID 12464179]
- Pitx2 acts causally upstream of or within subthalamic nucleus development (results in development of hypothalamus) [PMID 18206388]
- Pitx2 acts causally upstream of or within heart development (results in development of primitive ventricle) [PMID 10572050]
- Pitx2 acts causally upstream of or within heart development [PMID 11493526]
- Pitx2 acts causally upstream of or within cardiac muscle cell differentiation (occurs in heart) [PMID 12397115]
- Pitx2 acts causally upstream of or within cell proliferation involved in outflow tract morphogenesis (occurs in outflow tract) [PMID 16836994]
- Pitx2 acts causally upstream of or within branching involved in blood vessel morphogenesis (occurs in pulmonary vein) [PMID 12397115]
- Pitx2 acts causally upstream of or within heart development (results in development of heart atrium) [PMID 10572050]
- Pitx2 acts causally upstream of or within pulmonary vein morphogenesis [PMID 11493526]
- Pitx2 acts causally upstream of or within positive regulation of DNA binding [PMID 18458156, PMID 21035439]
- Pitx2 acts causally upstream of or within embryonic digestive tract morphogenesis [PMID 21550054]
- Pitx2 acts causally upstream of or within heart development (results in development of right atrium valve) [PMID 10498698]
- Pitx2 acts causally upstream of or within positive regulation of transcription by RNA polymerase II (input Plod2) [PMID 11157981]
- Pitx2 acts causally upstream of or within skeletal muscle tissue development (results in development of eye) [PMID 10572050]
- Pitx2 acts causally upstream of or within heart development (results in development of heart) [PMID 10499585]
- Pitx2 acts causally upstream of or within in utero embryonic development [PMID 11493526]
- Pitx2 acts causally upstream of or within positive regulation of transcription by RNA polymerase II [PMID 18458156]
- Pitx2 acts causally upstream of or within pulmonary myocardium development (results in development of venous system) [PMID 17823370]
- Pitx2 acts causally upstream of or within odontogenesis [PMID 10498698]
- Pitx2 acts causally upstream of or within cardiac muscle cell differentiation (occurs in heart atrium) [PMID 17234970]
- Pitx2 acts causally upstream of or within branching involved in blood vessel morphogenesis (occurs in arch of aorta) [PMID 12397115]
- Pitx2 acts causally upstream of or within extraocular skeletal muscle development (results in development of embryo) [PMID 21035439]
- Pitx2 acts causally upstream of or within hypothalamus cell migration (occurs in hypothalamus; results in movement of neuron) [PMID 18206388]
- Pitx2 acts causally upstream of or within lung development (results in development of left lung) [PMID 10498698]
- Pitx2 acts causally upstream of or within vasculogenesis [PMID 18231602]
- Pitx2 acts causally upstream of or within digestive system development [PMID 11493526]
- Pitx2 acts causally upstream of or within superior vena cava morphogenesis [PMID 11493526]
- Pitx2 acts causally upstream of or within neuron migration (occurs in hypothalamus; results in movement of neuron) [PMID 18206388]
- Pitx2 acts causally upstream of or within myoblast fusion [PMID 16958127]
- Pitx2 acts causally upstream of or within positive regulation of DNA-templated transcription [PMID 17767158]
- Pitx2 acts causally upstream of or within heart development (results in development of interventricular septum) [PMID 10498698]
- Pitx2 acts causally upstream of or within lung development (results in development of left lung rudiment) [PMID 10572050]
- Pitx2 acts causally upstream of or within ventricular septum morphogenesis [PMID 18292603]
- Pitx2 acts causally upstream of or within atrioventricular valve development (results in development of atrioventricular canal) [PMID 18292603]
- Pitx2 acts causally upstream of or within heart development (results in development of atrioventricular canal) [PMID 10572050]
- Pitx2 has protein binding; input Kat5 [PMID 12464179]
- Pitx2 has protein binding; input Srf [PMID 18458156]
- Pitx2 has protein binding; input Tbx1 [PMID 20816801]
- Pitx2 has protein binding; input Pdlim1 [PMID 12464179]
- Pitx2 has sequence-specific DNA binding; input Cdkn1a [PMID 20816801]
- Pitx2 has transcription factor binding [GO_REF:0000008]
Other statements:
- Pitx2 (located in cytoplasm) [PMID 19531352]
- Pitx2 (located in nucleus (part of eye)) [PMID 10822271]
- Pitx2 (located in nucleus (part of lower jaw tooth)) [PMID 10822271]
- Pitx2 (located in nucleus) [PMID 18458156]
- Pitx2 (located in nucleus) [PMID 19531352]
- Pitx2 (part of transcription regulator complex) [GO_REF:0000008]